cellobiose PTS system EIIA component
KEGG ortholog K02759
Symbol: celC, chbA
EC: 2.7.1.196, 2.7.1.205

Reactions catalysed
Protein N(pi)-phospho-L-histidine + Chitobiose <=> Protein histidine + N,N'-Diacetylchitobiose 6'-phosphate (R11170)
Protein N(pi)-phospho-L-histidine + Cellobiose <=> Protein histidine + 6-Phospho-beta-D-glucosyl-(1,4)-D-glucose (R11172)

Pathways
Starch and sucrose metabolism (map00500)
Phosphotransferase system (PTS) (map02060)

Functional classification
KEGG Orthology (KO) > Brite Hierarchies > Protein families: signaling and cellular processes > Transporters
Enzymes > 2. Transferases > 2.7  Transferring phosphorus-containing groups > 2.7.1  Phosphotransferases with an alcohol group as acceptor > 2.7.1.196  protein-Npi-phosphohistidine---N,N'-diacetylchitobiose phosphotransferase
Enzymes > 2. Transferases > 2.7  Transferring phosphorus-containing groups > 2.7.1  Phosphotransferases with an alcohol group as acceptor > 2.7.1.205  protein-Npi-phosphohistidine---cellobiose phosphotransferase
Transporters > Phosphotransferase system (PTS) > Enzyme II > Cellobiose-specific II component

Genes in model organisms
Escherichia coli K-12 MG1655: chbA
Bacillus subtilis subsp. subtilis 168: gmuA, licA

Cross-references
COG: COG1447
GO: 0008982 0090566
TC: 4.A.3.2

References
Keyhani NO et al. Isolation and characterization of IIAChb, a soluble protein of the enzyme II complex required for the transport/phosphorylation of N, N'-diacetylchitobiose in Escherichia coli. J Biol Chem 275:33091-101 (2000) doi:10.1074/jbc.M001044200
